Organism: Homo sapiens
Type: enzyme
EC: 1.11.1.24
Location: Mitochondrion
General function: Posttranslational modification, protein turnover, chaperones
Specific function: Involved in redox regulation of the cell. Protects radical-sensitive enzymes from oxidative damage by a radical-generating system. Acts synergistically with MAP3K13 to regulate the activation of NF-kappa-B in the cytosol.
Domains: 1-cysPrx_C (PF10417), AhpC-TSA (PF00578)

Reactions:
R'-SH+ROOH = R'-S-S-R'+Water + ROH (experimental data)

Associated metabolites:
Water

Gene Ontology:
Biological process: positive regulation of cell proliferation; response to lipopolysaccharide; negative regulation of apoptotic process; mitochondrion organization; regulation of mitochondrial membrane potential; hydrogen peroxide catabolic process; positive regulation of NF-kappaB transcription factor activity; negative regulation of neuron apoptotic process; myeloid cell differentiation; negative regulation of kinase activity; maternal placenta development
Cellular component: early endosome; mitochondrion
Function: catalytic activity; oxidoreductase activity; antioxidant activity; oxidoreductase activity, acting on paired donors, with incorporation or reduction of molecular oxygen; peroxiredoxin activity
Molecular function: peroxidase activity; alkyl hydroperoxide reductase activity; cysteine-type endopeptidase inhibitor activity involved in apoptotic process; peroxiredoxin activity
Process: cellular process; cellular homeostasis; cell redox homeostasis

References:
PMID 14702039, PMID 15489334, PMID 1286669, PMID 19608861, PMID 15164054, PMID 12059788, PMID 7733872, PMID 12492477, PMID 17707404

Protein: Thioredoxin-dependent peroxide reductase, mitochondrial (gene PRDX3, UniProt P30048, HMDBP03063, locus 10q25-q26); also called AOP-1, Antioxidant protein 1, HBC189, Peroxiredoxin III, Peroxiredoxin-3, Protein MER5 homolog, Prx-III